Pathway figure: SMYD3 as a new enhancer in Ras-driven cancers via its cytoplasmic functions
Paper: SET and MYND domain containing protein 3 in cancer. Lei Huang, et al. Am J Transl Res. 2017;9(1):1-14. PMC5250700, Figure 1

Caption: SMYD3 as a new enhancer in Ras-driven cancers via its cytoplasmic functions. Mutant Ras-induced activation of ERK1/2 is promoted by SMYD3-mediated methylation of the cytoplasmic kinase MAP3K2, which impedes its binding to the phosphatase PP2A, leading to the up-regulated activity of the canonical RAS pathway. Thereby the impact of phosphatase PP2A, a negative regulator of Ras-ERK1/2 signaling, is inhibited, resulting in the formation of various adenocarcinomas. The PP2A phosphatase complex binds to MAP3K2, attenuating the MAPK pathway. Its methylation impacts this interaction. Activation of the MAPK and Ras/Raf/MEK/ERK signaling module is potentiated by SMYD3-mediated methylation of MAP3K2. SMYD3, SET and MYND domain containing protein 3; MAPK, MAP kinase; EMT, epithelial-mesenchymal transition.
